Pathway: phospholipid metabolism
Organism: Yersinia pestis bv. Antiqua (strain Angola)

Class: Lipid metabolism

Member: Phosphate acyltransferase, gene plsX (YpAngola_A3502), UniProt A9R3P9, EC 2.3.1.274
  a fatty acyl-[ACP] + phosphate = an acyl phosphate + holo-[ACP] [RHEA:42292]
  Location: Cytoplasm
  Evidence for the pathway: by sequence model
